MNXR179568: RXN1F-165

Reaction: Gibberellin A9 (MNXM1364193) + 2-oxoglutarate (MNXM1368744) + O2 (MNXM735438) = gibberellin A4 + CO2 (MNXM13) + succinate (MNXM25)
Not balanced or not checked.
Compounds:
- Gibberellin A9 (MNXM1364193; keggC:C11863), C19H24O4, charge 0, SMILES C=C1C[C@]23C[C@H]1CC[C@H]2[C@@]12CCC[C@](C)(C(=O)O1)[C@H]2[C@@H]3C(=O)O
- 2-oxoglutarate (MNXM1368744; chebi:16810), C5H4O5, charge -2, SMILES O=C([O-])CCC(=O)C(=O)[O-]
- O2 (MNXM735438; chebi:15379), O2, charge 0, SMILES O=O
- gibberellin A4 (named as in the source reaction)
- CO2 (MNXM13; chebi:16526), CO2, charge 0, SMILES O=C=O
- succinate (MNXM25; chebi:30031), C4H4O4, charge -2, SMILES O=C([O-])CCC(=O)[O-]

The same reaction in each source database:
- ModelSEED rxn31002 (RXN1F-165; reac_1189): O2 + 2-Oxoglutarate + Gibberellin A9 = CO2 + Succinate + GA4
